14-(N,N-dimethylvalyloxy)paspalinine biosynthetic gene cluster (FunBGCs FBGC00484)

Organism: Aspergillus nomiae NRRL 13137
Core enzymes: PT (PaxC), PPPS

Genes, in cluster order
- nomG (ANOM_004115; XP_015408601.1): geranylgeranyl pyrophosphate synthase NomG
- nomC (ANOM_004116; XP_015408604.1): prenyltransferase NomC
- nomM (ANOM_004117; XP_015408603.1): FAD-dependent monooxygenase NomM

References: PMID 35315670, doi:10.1021/acs.orglett.2c00473